Caption: Proposed mechanism of heme-induced detrusor relaxation. Excess free heme, such as that released during intravascular hemolysis, can be metabolized by HO to generate CO. CO activates sGC, increasing cGMP levels and leading to inhibition of detrusor smooth muscle contraction. In this study, ex vivo exposure to heme reproduced this pathway, while pharmacological inhibition of HO (1J) or sGC (ODQ) abolished the effect, confirming the involvement of the HO–CO–sGC–cGMP signaling cascade in bladder relaxation
Paper: Heme Modulates Bladder Contractility Through the HO–CO–sGC–cGMP Pathway: Insights into Sickle Cell Disease-Associated Bladder Dysfunction. Dalila Andrade Pereira, et al. Antioxidants (Basel). 2025 Dec;14(12). PMC12729614, F6
Pathway figure: Heme-induced detrusor relaxation
